Regulon: HypR regulon
Organism: Burkholderia vietnamiensis G4
Source: RegPrecise 3
Regulator type: Transcription factor
Regulation mode: activator (repressor)
Size: 2 genes in 2 operons
Method: comparative genomics reconstruction; positions are relative to the first gene's start codon
Biological process: Proline and 4-hydrohyproline utilization
Effector: Proline
Regulator family: GntR/Others
Regulator locus tag: Bcep1808_6574
Regulog: HypR - Burkholderia

Regulated operons:
- hypD. Site: ATTGTATAAAAT at -205 (score 4.9). Genes: hypD (Bcep1808_6576): 1-pyrroline-4-hydroxy-2-carboxylate deaminase (EC 3.5.4.22) # predicted.
- hypR. Site: ATCGTAGAAAAT at -73 (score 3.5). Genes: hypR (Bcep1808_6574): Predicted regulator for proline and hydrohyproline utilization, GntR family.
